# A-kinase anchor protein SPHKAP (gene SPHKAP, UniProt Q2M3C7, HMDBP08174, locus 2q36); also called SPHK1-interactor and AKAP domain-containing protein, Sphingosine kinase type 1-interacting protein

Organism: Homo sapiens
Location: Cytoplasm
General function: Involved in protein binding
Specific function: Anchoring protein that mediates the subcellular compartmentation of cAMP-dependent protein kinase (PKA type II). May act as a converging factor linking cAMP and sphingosine signaling pathways. Plays a regulatory role in the modulation of SPHK1
Domains: AKAP_110 (PF05716)

## Associated metabolites
Cyclic AMP

## References
PMID 15489334, PMID 17974005, PMID 11214970, PMID 12080051